# FOXO1-PPIA complex

Organism: Homo sapiens
Source: CORUM
Cell line: HUVEC cells
Purification: coimmunoprecipitation
Reference: PMID 31063815

PPIA (Cyclophilin A) interacts with FOXO1 to facilitate its dephosphorylation at Ser256, leading to increased nuclear accumulation and transcriptional activity. This interaction enhances FOXO1-dependent expression of MCP-1 and Bim, which subsequently promots apoptosis in human umbilical vein endothelial cells (HUVECs) in vitro.

Subunits (2):
- FOXO1 (forkhead box O1): Forkhead box protein O1
- PPIA (peptidylprolyl isomerase A): Peptidyl-prolyl cis-trans isomerase A

Synonyms: FOXO1-Cyclophilin A complex
Functions: nucleus; regulation of DNA-templated transcription; apoptotic process
Drugs: Using co-immunoprecipitation experiments in HUVEC cells, it was shown that ciclosporin inhibits the formation of the FOXO1-PPIA complex (PMID: 31063815).
